SARS2 (seryl-tRNA synthetase 2, mitochondrial)
Signalling relations curated in SPIKE. Organism: Homo sapiens.

- Interacts with: HLA-B (IP) [PMID 17353931]; SIRT2 (IP) [PMID 17353931]; FTSJ1 (IP) [PMID 17353931]; PUF60 (IP) [PMID 17353931]